# ARPC1B
Organism: Homo sapiens
Identifier: O15143
Protein name: Actin-related protein 2/3 complex subunit 1B

Regulation collected from pathway and interaction resources:
PAK1 (Serine/threonine-protein kinase PAK 1) activates ARPC1B [HPRD, HPRD-phos, PhosphoPoint, PhosphoSite, RLIMS-P, SIGNOR, Sparser, iPTMnet; PMID 14749719, 20603326, 25472536, 28007610]
WASL (Actin nucleation-promoting factor WASL) activates ARPC1B [HINT, IntAct, SPIKE, Wang; PMID 11943145, 15894313, 10781580]
AURKA (Aurora kinase A) activates ARPC1B [HPRD, PhosphoSite, RLIMS-P, SIGNOR, Sparser, iPTMnet; PMID 20603326, 28007610]
WAS (Actin nucleation-promoting factor WAS) activates ARPC1B [HINT, HPRD, IntAct, SPIKE, Wang; PMID 10861055, 11943145]
CDH1 (Cadherin-1) activates ARPC1B [SPIKE; PMID 11882288]
MYC (Myc proto-oncogene protein) inhibits ARPC1B [SPIKE; PMID 17093053]
WASF1 (Actin-binding protein WASF1) activates ARPC1B [CA1, Cui2007, Wang; PMID 10781580]
Signalling regulators without a cited paper, each activates ARPC1B: ABI1, ABI2, ARF1, ARHGAP10, BRK1, CTTN, CYFIP2, ENAH, NCKAP1, WASF2, WASF3 [Wang]
FOXP3 (Forkhead box protein P3) regulates transcription of ARPC1B [HTRIdb; PMID 20554955]
hsa-miR-204-5p targets the mRNA of ARPC1B [miRecords; PMID 20369013]
Phosphorylation at Thr21 by PAK1 [HPRD, KEA, PhosphoSite, RLIMS-P, SIGNOR, Sparser; PMID 14749719, 20603326, 25472536, 28007610]; AURKA [HPRD, PhosphoSite, RLIMS-P, SIGNOR, Sparser; PMID 20603326, 28007610]
Binding partners, no direction known: ACTB [HINT, HPRD, Wang; PMID 11533442, 11721045, 35271311]; ACTR2 [HINT, HPRD, SPIKE, Wang; PMID 11721045, 11741539, 20404198, 26496610, 26655834, 32548263, 32661131, 33961781, 35271311, 38267598, 16189514]; ACTR3 [HINT, Wang; PMID 20404198, 26655834, 33961781]; ACTR3B [HINT, IntAct, SPIKE; PMID 17353931, 33961781, 17145710]; ARPC2 [HINT, HPRD, Wang; PMID 11721045, 11741539, 20404198, 20603326, 26655834, 32548263, 32661131, 33961781, 35271311, 38267598]; ARPC3 [HINT, IntAct, Wang; PMID 20404198, 26655834, 33961781, 35271311]; ARPC4 [HINT, HPRD, Wang; PMID 11721045, 11741539, 20404198, 26655834, 32548263, 32661131, 33961781, 38267598]; ARPC5 [HINT, HPRD, Wang; PMID 11721045, 11741539, 20404198, 26655834, 32548263, 33961781]

Intercellular roles and location: ecm, intracellular